Non-canonical activity of the RQC complex via CAT-tailing by NEMF that promotes degradation of incompletely synthesized nascent proteins by the DesCEND pathway (Human)
Organism: Homo sapiens
Type: Gene Ontology causal activity model
Gene products: ABCE1, ASCC3, KLHDC10, NEMF

Activities:
1. ribonucleoside triphosphate phosphatase activity, enabled by ABCE1 [PMID 20122402]
   occurs in: cytosolic ribosome [PMID 21448132]
   part of: ribosome disassembly (part of rescue of stalled cytosolic ribosome) [PMID 21448132]
   directly positively regulates (+) step 3 (NEMF ribosomal large subunit binding)

2. ATP hydrolysis activity, enabled by ASCC3 [PMID 36302773]
   occurs in: cytosolic ribosome [PMID 36302773]
   part of: ribosome disassembly (part of rescue of stalled cytosolic ribosome) [PMID 36302773]
   directly positively regulates (+) step 3 (NEMF ribosomal large subunit binding)

3. ribosomal large subunit binding, enabled by NEMF [PMID 25578875]
   occurs in: cytosolic ribosome [PMID 25578875]
   part of: rescue of stalled cytosolic ribosome [PMID 25578875]
   directly positively regulates (+) step 4 (NEMF alpha-aminoacyl-tRNA binding)

4. alpha-aminoacyl-tRNA binding, enabled by NEMF [PMID 33909987]
   input: Ala-tRNA(Ala) [PMID 33909987]
   occurs in: cytosolic ribosome [PMID 33909987]
   part of: CAT tailing [PMID 33909987]
   provides input for step 5 (KLHDC10 ubiquitin-like ligase-substrate adaptor activity) [PMID 33909987]

5. ubiquitin-like ligase-substrate adaptor activity, enabled by KLHDC10 [PMID 33909987]
   occurs in: cytoplasm [PMID 23102700]
   part of: ubiquitin-dependent protein catabolic process via the C-end degron rule pathway (part of rescue of stalled cytosolic ribosome) [PMID 33909987]